SPTLC1 (Homo sapiens): relations recorded in HumanCyc
Pathway Commons derived these pairs by rule from the database's reactions. Any PMIDs belong to those reactions, and may not test the pair.

SPTLC1 catalyses a step that follows the step catalysed by ACSBG1 [PMID 9363775]; ACSBG2 [PMID 9363775]; ACSL1 [PMID 1531127, 9363775, 10548543]; CBS [PMID 9363775, 19531479]; PSPH [PMID 9188776, 9363775, 9573387, 10722674, 12213811, 17023427 and 10 more]; PTDSS2 [PMID 9363775, 19014349]; SHMT1 [PMID 8505317, 8611185, 9038835, 9363775]; SHMT2 [PMID 8999870, 9363775]; SLC1A4 [PMID 9363775, 14530974]; SLC27A2 [PMID 9363775, 10198260]; SLC38A5 [PMID 9363775, 12845534]; SLC6A18 [PMID 9363775, 19478081]; VPS29 [PMID 9363775, 16737443].
SPTLC1 catalyses a step that precedes the step catalysed by AACS [PMID 7061490, 9363775, 10722674, 10843999, 12623130, 17023427 and 12 more]; ABHD14B [PMID 9363775, 31478652]; ACAA1 [PMID 6766863, 9363775, 11330072]; ACAA2 [PMID 9363775, 18371312]; ACAT1 [PMID 5725512, 9363775, 17371050]; ACAT2 [PMID 9363775, 15733928]; ACLY [PMID 1371749, 2295639, 9363775, 10722674, 17023427, 17331073 and 16 more]; ACSBG1 [PMID 9363775, 10722674, 10954726, 12975357, 16371355, 17023427 and 10 more]; ACSBG2 [PMID 9363775, 10722674, 10954726, 12975357, 16371355, 16868315 and 12 more]; ACSF3 [PMID 9363775, 21846720]; ACSL1 [PMID 1531127, 9363775, 10548543, 10722674, 15292367, 17023427 and 12 more]; ACSL3 [PMID 1531127, 9363775, 10548543, 10722674, 11889465, 12525535 and 16 more]; ACSL6 [PMID 9363775, 10548543, 10722674, 15655248, 17023427, 17331073 and 11 more]; ACSM1 [PMID 9363775, 10434065, 11470804]; ACSM3 [PMID 9363775]; ACSM4 [PMID 9363775]; ACSM5 [PMID 9363775]; ACSM6 [PMID 9363775]; ACSS1 [PMID 9363775]; ACSS2 [PMID 9363775, 10722674, 10843999, 12623130, 17023427, 17331073 and 9 more]; ACSS3 [PMID 9363775]; ALDH1B1 [PMID 9363775]; ALDH3A1 [PMID 6884990, 9363775, 12810727]; ALDH3B1 [PMID 6884990, 9363775, 12810727]; ALDH3B2 [PMID 6884990, 9363775, 12810727].
SPTLC1 catalyses a step that precedes the step catalysed by ALDH6A1 [PMID 1527093, 9363775, 10947204]; BCKDHA [PMID 2365818, 3718468, 9363775, 9621512]; BCKDHB [PMID 2365818, 3718468, 9363775, 9621512]; CPT1A [PMID 44, 3955080, 7551818, 7977144, 8214594, 8491807 and 30 more]; CPT1B [PMID 44, 3955080, 7551818, 7977144, 8214594, 8491807 and 30 more]; CPT1C [PMID 44, 3955080, 7551818, 7977144, 8214594, 8491807 and 29 more]; CPT2 [PMID 44, 1528846, 3955080, 7551818, 7977144, 8214594 and 30 more]; DBT [PMID 2365818, 3718468, 9363775, 9621512]; DHTKD1 [PMID 9363775, 23141293]; DLD [PMID 2365818, 3718468, 9363775, 9621512]; HADHB [PMID 7639525, 9363775]; SCP2 [PMID 9363775, 10706581]; SLC27A2 [PMID 9363775, 10198260, 10479480, 10722674, 10749848, 11591435 and 18 more]; SLC27A4 [PMID 9, 2009, 9363775, 10518211, 12856180, 15653672 and 5 more]; SLC27A5 [PMID 9363775, 10479480, 10722674, 10749848, 11980911, 16357361 and 14 more].